Propanoate degradation in Rickettsia felis (strain ATCC VR-1525 / URRWXCal2) (Rickettsia azadi)

Class: Organic acid metabolism

Member: Aconitate hydratase A, gene acnA (RF_1264), UniProt Q4UK20, EC 4.2.1.3, 4.2.1.99
  citrate = D-threo-isocitrate [RHEA:10336]
  (2S,3R)-3-hydroxybutane-1,2,3-tricarboxylate = 2-methyl-cis-aconitate + H2O [RHEA:17941]
  Cofactors: [4Fe-4S] cluster
  Function: Involved in the catabolism of short chain fatty acids (SCFA) via the tricarboxylic acid (TCA)(acetyl degradation route) and probably the 2-methylcitrate cycle I (propionate degradation route). Catalyzes the reversible isomerization of citrate to isocitrate via cis-aconitate. Could catalyze the hydration of 2-methyl-cis-aconitate to yield (2R,3S)-2-methylisocitrate. The apo form of AcnA functions as a RNA-binding regulatory protein.
  Evidence for the pathway: by similarity
